A drug

Properties:
Formula: C22H25NO2. CH4SO3
Exact mass: 431.1766
Mol weight: 431.55

Efficacy:
Antidepressant

Targets:
SLC6A2 (NAT1)

Pathways of the targets:
Synaptic vesicle cycle (hsa04721)

Class:
Neuropsychiatric agent
DG03085  Selective norepinephrine reuptake inhibitor (NRI)

The drug described above: Napitane mesylate (USAN)
KEGG drug D05120

Classification:
Drug groups > Neuropsychiatric agent > DG03085  Selective norepinephrine reuptake inhibitor (NRI)
Target-based classification of drugs > Transporters > Solute carrier family > SLC6 > SLC6A2 (NAT1)

Cross-references:
CAS: 149189-73-1
PubChem: 47206845
LigandBox: D05120
